FMO inhibitor
KEGG drug group DG02951

Class:
* Metabolizing enzyme inhibitor

Members:
* Teneligliptin
* D08616  Teneligliptin (INN)
* D09756  Teneligliptin hydrobromide hydrate (JAN)  <JP>
* D11968  Teneligliptin hydrobromide (JAN)
